One subsystem of iCstr1197FB23 (BioModels MODEL2304270003), a genome-scale metabolic model of Corynebacterium striatum: 8 reactions and 9 genes.

- H2O + Sucrose 6-phosphate => D-Fructose + D-Glucose 6-phosphate in the default. Beta-fructofuranosidase (EC 3.2.1.26), encoded by I6J27_00345.
- D-Glucose 6-phosphate + H2O => D-Glucose + Phosphate in the default. Glucose-6-phosphate phosphatase (EC 3.1.3.58, 3.1.3.9), encoded by I6J27_08590 or I6J27_11710.
- ATP + D-Glucose => ADP + D-Glucose 6-phosphate + H+ in the default. Hexokinase (D-glucose:ATP) (EC 2.7.1.1, 2.7.1.2), encoded by I6J27_07255 or I6J27_08590.
- D-Glucose 1-phosphate <=> D-Glucose 6-phosphate in the default. Phosphoglucomutase (EC 5.4.2.2, 5.4.2.5, 5.4.2.8), encoded by I6J27_09605 or I6J27_05470.
- H2O + Alpha,alpha'-Trehalose 6-phosphate => Phosphate + Trehalose in the default. Trehalose-phosphatase (EC 3.1.3.12), encoded by I6J27_05115.
- ADPglucose + H2O => AMP + D-Glucose 1-phosphate + 2 H+ in the default. ADPglucose diphosphatase (EC 3.6.1.13, 3.6.1.21, 3.6.1.9), no gene assigned.
- D-Glucose 1-phosphate + H+ + UTP => Diphosphate + UDPglucose in the default. UTP-glucose-1-phosphate uridylyltransferase (irreversible) (EC 2.7.7.64, 2.7.7.9), encoded by I6J27_11830.
- ATP + D-Glucose 1-phosphate + H+ => ADPglucose + Diphosphate in the default. Glucose-1-phosphate adenylyltransferase (EC 2.7.7.27), encoded by I6J27_11035.

Subsystem: Starch and sucrose metabolism